Benzoate degradation in Xanthomonas oryzae
Subsystem of Konduru2020 - Genome-scale metabolic reconstruction and in silico analysis of rice leaf blight pathogen, Xanthomonas oryzae (BioModels MODEL1912100001), a genome-scale metabolic model of Xanthomonas oryzae. It holds 12 reactions and 11 genes.

reaction | equation | compartment | EC | gene rule | PMID
4 oxalcitromalate aldolase | 4-oxalcitromalate <=> Oxaloacetate + Pyruvate | cytosol or cell or cytosol | 4.1.3.17 | XOO4565 | -
PC34DO | 3,4-Dihydroxybenzoate + O2 => 3-carboxy-cis,cis-muconate + 2 H+ | cytosol or cell or cytosol | 1.13.11.3 | XOO0482 and XOO0483 | -
MUCCY-kt | 3-carboxy-cis,cis-muconate + H+ <=> 4-Carboxymuconolactone | cytosol or cell or cytosol | 5.5.1.2 | XOO0484 | -
4CCLDC | 4-Carboxymuconolactone + H+ => 5-Oxo-4,5-dihydrofuran-2-acetate + CO2 | cytosol or cell or cytosol | 4.1.1.44 | XOO0486 | -
3-oxoadipate enol-lactone hydrolase | 5-Oxo-4,5-dihydrofuran-2-acetate + H2O => 3-Oxoadipate + H+ | cytosol or cell or cytosol | 3.1.1.24 | XOO0485 | -
3OACOAT | 3-Oxoadipate + Succinyl-CoA => 3-Oxoadipyl-CoA + Succinate | cytosol or cell or cytosol | 2.8.3.6 | - | -
SUCACAT | CoA + 3-Oxoadipyl-CoA => Acetyl-CoA + Succinyl-CoA | cytosol or cell or cytosol | 2.3.1.16, 2.3.1.174 | XOO2538 and XOO0481 | -
GOOR1 | Gallate + O2 => (1E)-4-Oxobut-1-ene-1,2,4-tricarboxylate + 2 H+ | cytosol or cell or cytosol | 1.13.11.8 | XOO3734 | -
2H4OBTCHL | 4-oxalcitromalate <=> (1E)-4-Oxobut-1-ene-1,2,4-tricarboxylate + H2O | cytosol or cell or cytosol | 4.2.1.83 | XOO4559 | -
4OKEIS | (1E)-4-Oxobut-1-ene-1,2,4-tricarboxylate <=> 2-Hydroxy-4-carboxyhexa-2,4-dienedioate | cytosol or cell or cytosol | 5.3.2.8 | XOO4563 | -
GOOR2 | Gallate + O2 => 2-Hydroxy-4-carboxyhexa-2,4-dienedioate + 2 H+ | cytosol or cell or cytosol | 1.13.11.8 | XOO3734 | -
3MGOOR | 3-O-Methl Gallate + O2 => 2-Pyrone-4,6-dicarboxylate + H+ + Methanol | cytosol or cell or cytosol | 1.13.11.8 | XOO3734 | -

Genes: XOO4565, XOO2538, XOO0481, XOO0482, XOO0483, XOO3734, XOO0485, XOO0484, XOO0486, XOO4559, XOO4563